# Afuresertib
KEGG drug group DG01408

Members
  D10381  Afuresertib (USAN/INN)
  D10382  Afuresertib hydrochloride (USAN)
